Budding yeast size control by titration of nuclear sites (BioModels BIOMD0000000856)

Organism: Saccharomyces cerevisiae
Publication: PMID 30356259
Annotated as: GO:0051726, GO:0007049

This model is decribed in the article: Dilution and titration of cell-cycle regulators may control cell size in budding yeast Frank S. Heldt, Reece Lunstone, John J. Tyson, Bela Novak PLoS Comput Biol, October 2018, 14(10), e1006548, doi: 10.1371/journal.pcbi.1006548
Abstract: The size of a cell sets the scale for all biochemical processes within it, thereby affecting cellular fitness and survival. Hence, cell size needs to be kept within certain limits and relatively constant over multiple generations. However, how cells measure their size and use this information to regulate growth and division remains controversial. Here, we present two mechanistic mathematical models of the budding yeast (S. cerevisiae) cell cycle to investigate competing hypotheses on size control: inhibitor dilution and titration of nuclear sites. Our results suggest that an inhibitor-dilution mechanism, in which cell growth dilutes the transcriptional inhibitor Whi5 against the constant activator Cln3, can facilitate size homeostasis. This is achieved by utilising a positive feedback loop to establish a fixed size threshold for the START transition, which efficiently couples cell growth to cell cycle progression. Yet, we show that inhibitor dilution cannot reproduce the size of mutants that alter the cell’s overall ploidy and WHI5 gene copy number. By contrast, size control through titration of Cln3 against a constant number of genomic binding sites for the transcription factor SBF recapitulates both size homeostasis and the size of these mutant strains. Moreover, this model produces an imperfect ‘sizer’ behaviour in G1 and a ‘timer’ in S/G2/M, which combine to yield an ‘adder’ over the whole cell cycle; an observation recently made in experiments. Hence, our model connects these phenomenological data with the molecular details of the cell cycle, providing a systems-level perspective of budding yeast size control.

Compartments: tV (size 1.2); mV (size 1.2); dV (size 0)

Species
- TM: in tV; initial 0. (molecules) transcription machinery
- GI: in tV; initial 0; fixed. (molecules) free, size-independent genes
- GD: in tV; initial 440; fixed. (molecules) free, size-dependent genes
- GITM: in tV; initial 1. (molecules) size-independent genes occupied by transcription machinery
- GDTM: in tV; initial 60. (molecules) size-dependent genes occupied by transcription machinery
- CLN3: in tV; initial 0. (AU) Cln3
- WHI: in tV; initial 4. (AU) free Whi5
- WHIp: in tV; initial 0.1. (AU) phosphorylated Whi5
- SBF: in tV; initial 1.19993e-12; fixed. (AU) free SBF
- WHISBF: in tV; initial 0.66. (AU) Whi5:SBF complexes
- WHIn: in tV; initial 0. (AU) newly synthesised Whi5
- WHIt: in tV; initial 5.1; fixed. (AU) total Whi5
- SBFt: in tV; initial 1; fixed. (AU) total SBF
- SBFu: in tV; initial 1. (AU) unphosphorylated SBF Note that SBFp and SBFu are treated independently from the other SBF-related variables such that SBFt = SBFp + SBFu as well as SBFt = SBF + WHISBF.
- SBFp: in tV; initial 0. (AU) phosphorylated (inactive) SBF Note that SBFp and SBFu are treated independently from the other SBF-related variables such that SBFt = SBFp + SBFu as well as SBFt = SBF + WHISBF.
- CLN: in tV; initial 0. (AU) Cln1/2
- CLB: in tV; initial 0. (AU) Clb1/2
- CDHa: in tV; initial 1.2. (AU) active APC/C^Cdh1
- CDHi: in tV; initial 0. (AU) inactive APC/C^Cdh1
- CDCa: in tV; initial 0. (AU) active APC/C^Cdc20
- CDCi: in tV; initial 1.2. (AU) inactive APC/C^Cdc20
- TMt: in tV; initial 61; fixed. (molecules) total amount of transcription machinery
- active SBF: symbol active_SBF; in tV; initial 1.19993e-12; fixed. (AU) active SBF
- CLN3WHISBF: in tV; initial 0.17. (AU) Cln3:Whi5:SBF complexes
- WHIpSBF: in tV; initial 0.17. (AU) hypo-phosphorylated Whi5 in complex with SBF
- CLN3t: in tV; initial 0.17; fixed. (AU) total Cln3 level

Reactions
1. Synthesis of transcription machninery: (nothing) => TM
   modifier: GDTM (raises the rate)
   rate = tV * Expression_of_size_dependent_gene(kSyTm, GDTM / tV, GCN, GDt)
2. Association/dissociation of TM and size-independent genes: TM + GI <=> GITM
   rate = tV * (kAsGiTm * TM / tV * GI / tV - kDsGiTm * GITM / tV)
3. Association/dissociation of TM and size-dependent genes: TM + GD <=> GDTM
   rate = tV * (kAsGdTm * TM / tV * GD / tV - kDsGdTm * GDTM / tV)
4. Synthesis of Cln3: (nothing) => CLN3
   modifier: GDTM (raises the rate)
   rate = tV * Expression_of_size_dependent_gene(kSyCln3, GDTM / tV, GCt, GDt)
5. Degradation of Cln3: CLN3 => (nothing)
   rate = kDeCln3 * CLN3
6. Phosphorylation of SBF: SBFu => SBFp
   modifier: CLB (raises the rate)
   rate = tV * rPhSbf(kPhSbfClb, CLB / tV, SBFu / tV)
7. Dephosphorylation of SBF: SBFp => SBFu
   rate = kDpSbf * SBFp
8. Synthesis of Cln1/2: (nothing) => CLN
   modifiers: GDTM, SBF (raises the rate), SBFt, SBFu
   rate = tV * rSyCln(kSyCln, GDTM / tV, GCN, GDt, SBF / tV, SBFt / tV, SBFu / tV)
9. Degradation of Cln1/2: CLN => (nothing)
   rate = kDeCln * CLN
10. Synthesis of Cdh1: (nothing) => CDHi
   modifier: GDTM (raises the rate)
   rate = tV * Expression_of_size_dependent_gene(kSyCdh, GDTM / tV, GCN, GDt)
11. Synthesis of Cdc20: (nothing) => CDCi
   modifier: GDTM (raises the rate)
   rate = tV * Expression_of_size_dependent_gene(kSyCdc, GDTM / tV, GCN, GDt)
12. Activation of APC^Cdc20: CDCi => CDCa
   modifier: CLB (raises the rate)
   rate = tV * rAcCdc(kAcCdcClb, CLB / tV, CDCi / tV, jCdc)
13. Inactivation of APC/C^Cdc20: CDCa => CDCi
   rate = tV * rInCdc(kInCdc, CDCa / tV, jCdc)
14. Activation of APC/C^Cdh1: CDHi => CDHa
   modifier: CDCa (raises the rate)
   rate = tV * rAcCdh(kAcCdh, kAcCdhCdc, CDCa / tV, CDHi / tV, jCdh)
15. Inactivation of APC/C^Cdh1: CDHa => CDHi
   modifiers: CLN (raises the rate), CLB (raises the rate)
   rate = tV * rInCdh(kInCdhCln, CLN / tV, kInCdhClb, CLB / tV, CDHa / tV, jCdh)
16. Synthesis of Clb1/2: (nothing) => CLB
   modifiers: CLB, GDTM (raises the rate)
   rate = tV * rSyClb(kSyClb, kSyClbClb, CLB / tV, jSyClb, GDTM / tV, GCN, GDt)
17. Degradation of Clb1/2: CLB => (nothing)
   modifier: CDHa (raises the rate)
   rate = tV * rDeClb(kDeClb, kDeClbCdh, CDHa / tV, CLB / tV)
18. Synthesis of Whi5: (nothing) => WHIn
   modifier: GITM
   rate = tV * rSyWhi(GRd, kSyWhi, GITM / tV, GWt, GIt)
19. Association/dissociation of Cln3 and Whi5:SBF: CLN3 + WHISBF <=> CLN3WHISBF
   rate = tV * (kAsCln3Whi * CLN3 / tV * WHISBF / tV - kDsCln3Whi * CLN3WHISBF / tV)
20. Association of Whi5 and SBF: WHI + SBF => WHISBF
   rate = kAsWhiSbf * WHI * SBF / tV
21. Phosphorylation of free Whi5: WHI => WHIp
   modifier: CLN (raises the rate)
   rate = tV * rPhWhi(kPhWhiCln, CLN / tV, WHI / tV)
22. Dephosphorylation of free Whi5: WHIp => WHI
   rate = kDpWhi * WHIp
23. Phosphorylation of Whi5 in Cln3:Whi5:SBF complexes: CLN3WHISBF => CLN3 + WHIpSBF
   rate = kPhWhiCln3 * CLN3WHISBF
24. Degradation of Cln3 in Cln3:Whi5:SBF complexes: CLN3WHISBF => WHISBF
   rate = kDeCln3 * CLN3WHISBF
25. Dephosphorylation of hypo-phosphorylated Whi5 in Whi5:SBF complexes: WHIpSBF => WHISBF
   rate = kDpWhi * WHIpSBF
26. Hyper-phosphorylation of Whi5 in hypo-phosphorylated Whi5:SBF complexes: WHIpSBF => SBF + WHIp
   modifiers: CLN3 (raises the rate), CLN (raises the rate)
   rate = tV * rPhWhip(kPhWhipCln3, CLN3 / tV, kPhWhipCln, CLN / tV, WHIpSBF / tV)

Rules and equations
- CLN3t = (CLN3 / tV + CLN3WHISBF / tV) * tV
- kSyCdc = 1 * kSyVo
- kSyCdh = 1 * kSyVo
- TMt = (TM / tV + GDTM / tV + GITM / tV) * tV
- kSySbf = 1 * kSyVo
- WHIt = (WHI / tV + WHIp / tV + CLN3WHISBF / tV + WHISBF / tV + WHIpSBF / tV + WHIn / tV) * tV
- tV = mV + dV
- GD = GDt - GDTM
- SBF = (NSt / tV - WHISBF / tV - CLN3WHISBF / tV - WHIpSBF / tV + 1e-12) * tV
- SBFt = (SBF / tV + WHISBF / tV + CLN3WHISBF / tV + WHIpSBF / tV) * tV
- active_SBF = SBF / tV * SBFu / tV / (SBFt / tV) * tV
- GI = GIt - GITM
- rV = dV / tV
- d(mV)/dt = GRm * kSyVo * GDTM * GCN / GDt
- d(dV)/dt = GRd * kSyVo * GDTM * GCN / GDt

Functions
- rPhWhip(kPhWhipCln3, CLN3, kPhWhipCln, CLN, Substrate) = (kPhWhipCln3 * CLN3 + kPhWhipCln * CLN) * Substrate
- rInCdc(kInCdc, Substrate, jCdc) = kInCdc * Substrate / (jCdc + Substrate)
- rDeClb(kDeClb, kDeClbCdh, CDHa, Substrate) = (kDeClb + kDeClbCdh * CDHa) * Substrate
- rAcCdh(kAcCdh, kAcCdhCdc, CDCa, Substrate, jCdh) = (kAcCdh + kAcCdhCdc * CDCa) * Substrate / (jCdh + Substrate)
- rSyClb(kSyClb, kSyClbClb, CLB, jSyClb, GDTM, GCN, GDt) = (kSyClb + kSyClbClb * CLB / (jSyClb + CLB)) * GDTM * GCN / GDt
- rInCdh(kInCdhCln, CLN, kInCdhClb, CLB, Substrate, jCdh) = (kInCdhCln * CLN + kInCdhClb * CLB) * Substrate / (jCdh + Substrate)
- rAcCdc(kAcCdcClb, CLB, Substrate, jCdc) = kAcCdcClb * CLB * Substrate / (jCdc + Substrate)
- rSyWhi(GRd, kSyWhi, GITM, GWt, GIt) = GRd * kSyWhi * GITM * GWt / GIt
- rPhSbf(kPhSbfClb, CLB, SBFu) = kPhSbfClb * CLB * SBFu
- Expression_of_size_dependent_gene(kSy, GDTM, GCN, GDt) = kSy * GDTM * GCN / GDt
- rPhWhi(kPhWhiCln, CLN, Substrate) = kPhWhiCln * CLN * Substrate
- rSyCln(kSyCln, GDTM, GCN, GDt, SBF, SBFt, SBFu) = kSyCln * GDTM * GCN / GDt * SBF / SBFt * SBFu / SBFt

Parameters
GDt = 500 #; GCN = 1 #; GWt = 1 #; GCt = 1 #; StartThr = 0.3 AU/AV; MitosisThr = 0.2 AU/AV; GRm = 1; GRd = 0; kSyVo = 0.042 AV/(#*min); kSyTm = 2.1 1/min; kAsGiTm = 10 AV/(#*min); kAsGdTm = 1 AV/(#*min)
kDsGiTm = 0.1 1/min; kDsGdTm = 1 1/min; kSyCln3 = 1.5 AU/(#*min); kDeCln3 = 1 1/min; kSyCln = 8 AU/(#*min); kDeCln = 1 1/min; kSyClb = 0.01 AU/(#*min); kSyClbClb = 0.3 AU/(#*min); jSyClb = 0.3 AU/AV; kDeClb = 0.01 1/min; kDeClbCdh = 2 AV/(AU*min); kSyWhi = 0.02 AU/(#*min)
kPhWhiCln3 = 1 1/min; kPhWhiCln = 100 AV/(AU*min); kDpWhi = 1 1/min; kAsWhiSbf = 1 AV/(AU*min); kPhSbfClb = 5 AV/(AU*min); kDpSbf = 0.2 1/min; kAcCdh = 0.01 AU/(AV*min); kAcCdhCdc = 2 1/min; kInCdhCln = 0.125 1/min; kInCdhClb = 2 1/min; jCdh = 0.001 AU/AV; kAcCdcClb = 0.5 1/min
kInCdc = 0.25 AU/(AV*min); jCdc = 0.001 AU/AV; GIt = 1 #; NSt = 1 AU; kPhWhipCln3 = 1 AV/(AU*min); kPhWhipCln = 3 AV/(AU*min); kAsCln3Whi = 100 AV/(AU*min); kDsCln3Whi = 0.1 1/min

Initial assignments
- WHISBF = 0.66 * NSt
- SBFu = (SBFt / tV - SBFp / tV) * tV
- CLN3WHISBF = 0.17 * NSt
- WHIpSBF = 0.17 * NSt
- GIt = GWt

Events
- Start: when CLN / tV >= StartThr, set GRm = 0, GRd = 1, GCN = GCN * 2, GCt = GCt * 2, GWt = GWt * 2, GIt = GIt * 2, GDt = GDt * 2, NSt = NSt * 2, SBFp = SBFp / tV * 2 * tV, SBFu = SBFu / tV * 2 * tV
- Division: when CLN / tV + CLB / tV <= MitosisThr, set GRm = 1, GRd = 0, GCN = GCN / 2, GCt = GCt / 2, GWt = GWt / 2, mV = dV, CLN = CLN / tV * rV * tV, CLB = CLB / tV * rV * tV, CLN3 = CLN3 / tV * rV * tV, dV = 0, GDTM = GDTM / tV * rV * tV, GDt = GDt / 2, GITM = GITM / tV * rV * tV, GIt = GIt / 2, TM = TM / tV * rV * tV, WHI = (WHI / tV * rV + WHIn / tV) * tV, WHIp = WHIp / tV * rV * tV, WHISBF = WHISBF / tV * rV * tV, WHIn = 0 * tV, SBFp = SBFp / tV / 2 * tV, SBFu = SBFu / tV / 2 * tV, CDCa = CDCa / tV * rV * tV, CDCi = CDCi / tV * rV * tV, CDHa = CDHa / tV * rV * tV, CDHi = CDHi / tV * rV * tV, NSt = NSt / 2, CLN3WHISBF = CLN3WHISBF / tV * rV * tV, WHIpSBF = WHIpSBF / tV * rV * tV